COQ9, coenzyme Q9 (Homo sapiens)

Lipid-related gene in the LIPID MAPS Proteome Database (LMP004889). Gene ID 57017. UniProt O75208.

Synonyms: C16orf49; COQ10D5
Alternate names: ubiquinone biosynthesis protein COQ9, mitochondrial; coenzyme Q9 homolog
Map Location: 16q21
Summary: This locus represents a mitochondrial ubiquinone biosynthesis gene. The encoded protein is likely necessary for biosynthesis of coenzyme Q10, as mutations at this locus have been associated with autosomal-recessive neonatal-onset primary coenzyme Q10 deficiency.[provided by RefSeq, Sep 2010]
Disease: Coenzyme Q10 deficiency, primary, 5 (COQ10D5) [MIM
Function: Involved in the biosynthesis of coenzyme Q.
Pathway: Cofactor biosynthesis; ubiquinone biosynthesis.
Similarity: Belongs to the COQ9 family.
Subcellular Location: Mitochondrion .
GO process: mitochondrial electron transport, NADH to ubiquinone (IEA); ubiquinone biosynthetic process (IEA)
GO component: mitochondrion (IDA)
Domains: COQ9; Ubiquinone biosynthesis protein COQ9